Caption: (a) Reaction pathways available in glycosylation. The specific reaction studied in this work (R3) with a possible intermediate with key bond distances highlighted is shown at the bottom. (b) (top) Multidimensional scaling (MDS) map of the SOAP descriptor centred on the anomeric atom, C1, for 1004 testing data points. The points are colour-coded as RS, Inter1, Inter2, and PS. Inter1 and Inter2 are determined by rC1–OLG and rC1–O:Nu If rC1–ONu > rC1–OLG the configuration is assigned as Inter1; otherwise, it is considered Inter2 (detailed in SI§S4.1). The same MDS map is also colour-coded based on the energy error of the MLIP prediction compared to the ground truth method (ωB97X-D3BJ/def2-TZVP), with high errors in red and low errors in blue
Paper: Active learning meets metadynamics: automated workflow for reactive machine learning interatomic potentials. Valdas Vitartas, et al. Digit Discov. 2025 Oct 30;5(1). PMC12642453, F5
Pathway figure: Active learning meets metadynamics: automated workflow for reactive machine learning interatomic potentials
